Bilirubin
Bos taurus, Comparative Toxicogenomics Database, MeSH D001663

Interactions in context:
- Bilirubin inhibits the reaction [Erythrosine binds to ALB protein] (PMID 19788065)
